MNXR186104: dimethylglycine dehydrogenase

Reaction: a tetrahydrofolate (MNXM13027) + N,N-dimethylglycine (MNXM464) + an oxidized electron-transfer flavoprotein (MNXM53428) = a reduced electron-transfer flavoprotein (MNXM2229) + sarcosine (MNXM300)
Not balanced or not checked.
EC numbers: 1.5.8.4 (dimethylglycine dehydrogenase)

The same reaction in each source database:
- ModelSEED rxn45098: H+ + Dimethylglycine + ETF-Oxidized + THF-GLU-N = Sarcosine + ETF-Reduced
